Lipoprotein biosynthesis (diacylglyceryl transfer) in Pseudomonas putida (strain ATCC 700007 / DSM 6899 / JCM 31910 / BCRC 17059 / LMG 24140 / F1)

Class: Protein modification

Member: Phosphatidylglycerol--prolipoprotein diacylglyceryl transferase, gene lgt (Pput_5049), UniProt A5WAK7, EC 2.5.1.145
  L-cysteinyl-[prolipoprotein] + a 1,2-diacyl-sn-glycero-3-phospho-(1'-sn-glycerol) = an S-1,2-diacyl-sn-glyceryl-L-cysteinyl-[prolipoprotein] + sn-glycerol 1-phosphate + H(+) [RHEA:56712]
  Location: Cell inner membrane; Multi-pass membrane protein
  Function: Catalyzes the transfer of the diacylglyceryl group from phosphatidylglycerol to the sulfhydryl group of the N-terminal cysteine of a prolipoprotein, the first step in the formation of mature lipoproteins.
  Evidence for the pathway: by sequence model
